Other reactions (part 8 of 36)

ModelSEED model template for human. Each reaction is followed by the functional roles that bring it into a model.

S-Adenosyl-L-methionine + TeO2 => S-Adenosyl-homocysteine + methylated tellurite (rxn26439; gapfilling)
H2O + 2 H+ + 2-oxoadenine => NH3 + XAN (rxn26446; gapfilling)
3,4,4-trihydroxy-2-pentanone-5-phosphate => H2O + 4-hydroxy-2,3-pentanedione-5-phosphate (rxn26448; gapfilling)
S-Adenosyl-L-methionine + 16S-rRNA-guanine1516 <=> S-Adenosyl-homocysteine + H+ + 16S-rRNA-N2methylguanine1516 (rxn26455; gapfilling)
S-Adenosyl-L-methionine + H+ + PRPn <=> L-Methionine + Methane + 5'-Deoxyadenosine + 5-phospho-alpha-D-ribosyl 1,2-cyclic phosphate (rxn26459; gapfilling)
NADP + 2 Fe+2 + 2 (2,3-dihydroxybenzoylserine)3 <=> NADPH + 11 H+ + 2 ferric 2,3-dihydroxybenzoylserine (rxn26461; gapfilling)
H+ + Mercaptopyruvate <=> Pyruvate + H2S (rxn26463; gapfilling)
S-Adenosyl-L-methionine + 23S-rRNA-guanine-2069 <=> S-Adenosyl-homocysteine + 23S-rRNA-N7-methylguanine-2069 (rxn26465; gapfilling)
H2O + 2-Hydroxy-dATP <=> PPi + H+ + 2-hydroxydeoxyadenosine 5'-monophosphate (rxn26469; gapfilling)
UDP + Reduced-NrdH-Proteins => H2O + dUDP + Oxidized-NrdH-Proteins (rxn26470; gapfilling)
ADP + Reduced-NrdH-Proteins => H2O + dADP + Oxidized-NrdH-Proteins (rxn26475; gapfilling)
GDP + Reduced-NrdH-Proteins => H2O + dGDP + Oxidized-NrdH-Proteins (rxn26476; gapfilling)
CoA => 3-Hydroxybutanoyl-CoA (rxn26488; gapfilling)
NADPH + H+ + 4-(3'-acetyl-5'-hydroxy-4'-oxo-1',4'-dihydronapthalen-2'-yl)-3-oxobutanoate <=> NADP + (S)-Chiral alcohol (rxn26494; gapfilling)
(S)-DNPA + Donor-H2 <=> 5-Deoxodihydrokalafungin + Acceptor (rxn26495; gapfilling)
H2O + MSmB <=> H+ + 1-O-(2-Amino-2-deoxy-alpha-D-glucopyranosyl)-1D-myo-inositol + AcCySR (rxn26582; gapfilling)
H+ + 2-carboxyl-cerotoyl-CoA => CO2 + cerotoyl-CoA (rxn26656; gapfilling)
NADPH + O2 + H+ + 3-Hexaprenyl-4-hydroxybenzoate => H2O + NADP + 3-Hexaprenyl-4,5-dihydroxybenzoate (rxn26747; gapfilling)
O2 + trans-ABA alcohol + NAD-P-OR-NOP <=> H2O + 2-trans-ABA + NADH-P-OR-NOP (rxn26769; gapfilling)
Phosphate + GDP-L-gulose => GDP + H+ + L-Gulose 1-phosphate (rxn26774; gapfilling)
4-(3-pyridyl)-4-oxobutyramide => 3-Succinoylpyridine (rxn26781; gapfilling)
NADPH + O2 + H+ + 24,25-Dihydrolanosterol => H2O + NADP + 4,4-dimethyl-14alpha-hydroxymethyl-5alpha-cholesta-8-en-3beta-ol (rxn26782; gapfilling)
gamma-Hydroxy-3-pyridinebutanoate => 2 H+ + 3-Succinoylpyridine (rxn26790; gapfilling)
H2O + 4-(3-pyridyl)-3-butenoate => gamma-Hydroxy-3-pyridinebutanoate (rxn26791; gapfilling)
2'-hydroxynicotine => 1-butanone, 4-(methylamino)-1-(3-pyridinyl)- (rxn26796; gapfilling)
4-(3-pyridyl)-4-oxo-N-methylbutyramide => 3-Succinoylpyridine (rxn26821; gapfilling)
R,R-threo-hydrobupropion => 2 H+ + Bupropion (rxn26842; gapfilling)
R,S-hydrobupropion => 2 H+ + Bupropion (rxn26843; gapfilling)
Glycine + 3-chlorobenzoate <=> H2O + m-chlorohippurate (rxn26845; gapfilling)
NADPH + O2 + H+ + Lanosterol => H2O + NADP + 4,4-dimethyl-14alpha-hydroxymethyl-5alpha-cholesta-8,24-dien-3beta-ol (rxn26892; gapfilling)
O2 + H+ + 14-Demethyllanosterol + NADH-P-OR-NOP <=> H2O + 4alpha-hydroxymethyl-4beta-methyl-5alpha-cholesta-8,24-dien-3beta-ol + NAD-P-OR-NOP (rxn26899; gapfilling)
NADPH + O2 + H+ + 14-Demethyllanosterol => H2O + NADP + 4alpha-hydroxymethyl-4beta-methyl-5alpha-cholesta-8,24-dien-3beta-ol (rxn26900; gapfilling)
H2O + inactive simvastatin => H+ + active simvastatin (rxn26968; gapfilling)
O2 + Testosterone + Reduced-Flavoproteins <=> H2O + H+ + 19-Hydroxytestosterone + Oxidized-Flavoproteins (rxn26977; gapfilling)
2 ATP + ERK <=> 2 ADP + Phospho-ERK (rxn26991; gapfilling)
2 ATP + MAP-kinase-MEK <=> 2 ADP + Phospho-MEK (rxn26992; gapfilling)
Phosphate + GDP-L-galactose => GDP + H+ + alpha-L-galactose-1-phosphate (rxn27009; gapfilling)
O2 + 2 H+ + Glucoerucin <=> H2O + Glucoraphanin (rxn27060; gapfilling)
4-methoxy-3-indolylmethyl glucosinolate aglycone <=> Sulfate + 4-methoxy-3-indolylmethylisothiocyanate (rxn27084; gapfilling)
H2O + S-Alkyl-L-Cysteines <=> NH3 + Pyruvate + Alkyl-Thiols (rxn27095; gapfilling)
Thioglycolate + 3-Chloro-D-alanine <=> H+ + Cl- + (L)-2-Amino-3-(carboxymethylthio)propionic acid (rxn27096; gapfilling)
H2O + N-ACETYL-O-ACETYLNEURAMINATE => Acetate + H+ + Neu5Ac (rxn27203; gapfilling)
O2 + 2 H+ + Reduced-ferredoxins + Steroids <=> H2O + 11-Beta-Hydroxysteroids1 + Oxidized-ferredoxins (rxn27214; gapfilling)
O2 + Donor-H2 + Steroids <=> H2O + 17-Alpha-Hydroxysteroids + Acceptor (rxn27215; gapfilling)
O2 + Donor-H2 + Steroids <=> H2O + 21-Hydroxysteroids + Acceptor (rxn27216; gapfilling)
O2 + Pregna-4,9(11)-diene-3,20-dione + Donor-H2 <=> H2O + 9,11alpha-Epoxypregn-4-ene-3,20-dione + Acceptor (rxn27217; gapfilling)
H2O + 3-beta-hydroxyandrost-5-en-17-one 3-sulfate => Sulfate + H+ + DHA (rxn27223; gapfilling)
2-Phenyloxirane => alpha-Tolualdehyde (rxn27225; gapfilling)
Succinate + Acceptor <=> Fumarate + Donor-H2 (rxn27226; gapfilling)
TCE + Donor-H2 <=> H+ + Cl- + cis-1,2-Dichloroethene + Acceptor (rxn27278; gapfilling)
CDPglycerol + N-Acetyl-beta-D-mannosaminyl-1,4-N-acetyl-D- glucosaminyldiphosphoundecaprenol => CMP + H+ + prenyl-P-P-GlcNAc-ManNAc-P-Gro (rxn27283; gapfilling)
O2 + 2 Sulfhydryls <=> H2O2 + R'C(R)S-S(R)CR' (rxn27313; gapfilling)
S-Adenosyl-L-methionine + Thiopurines <=> S-Adenosyl-homocysteine + H+ + Thiopurine-Methylethers (rxn27317; gapfilling)
Donor-H2 + tetrahydrothiophene 1-oxide <=> H2O + Acceptor + tetrahydrothiophene (rxn27325; gapfilling)
S-Adenosyl-L-methionine + Guanine46-in-tRNA <=> S-Adenosyl-homocysteine + tRNA-Containing-N7-Methylguanine-46 (rxn27389; gapfilling)
tRNA-uridine-38-40 <=> tRNA-pseudouridine-38-40 (rxn27390; gapfilling)
S-Adenosyl-L-methionine + tRNA-with-uridine-54 <=> S-Adenosyl-homocysteine + H+ + tRNA-containing-5Me-uridine54 (rxn27392; gapfilling)
ATP + Tropomyocins <=> ADP + Phosphotropomyocins (rxn27393; gapfilling)
H2O + D-Glucurono-6,2-lactone <=> H+ + GLUCURONATE (rxn27435; gapfilling)
ATP + L-Valine + VAL-tRNAs <=> PPi + AMP + H+ + Charged-VAL-tRNAs (rxn27438; gapfilling)
H2O + D-Xylono-1,4-lactone <=> H+ + D-xylonate (rxn27447; gapfilling)
(3Z)-Phycocyanobilin + MONOMER-11892 <=> Biliverdin + Reduced-ferredoxins (rxn27486; gapfilling)
NADPH + S-Adenosyl-L-methionine <=> NADP + S-Adenosyl-homocysteine + METHIONINE-SYNTHASE-METHYLCOBALAMIN + Methionine-synthase-cob-II-alamins (rxn27501; gapfilling)
S-Adenosyl-L-methionine + DNA-Cytosines <=> S-Adenosyl-homocysteine + DNA-5-Methyl-Cytosines (rxn27504; gapfilling)
ATP + Myosin-heavy-chains <=> ADP + Myosin heavy-chain phosphate + Myosin-heavy-chain-phosphates (rxn27528; gapfilling)
H2O + PAP => Phosphate + AMP + 4 H+ (rxn27537; gapfilling)
RNASE-II-DEGRADATION-SUBSTRATE-MRNA <=> NUC-5-PHOSPHATE (rxn27550; gapfilling)
Peptides-with-Leader-Sequence <=> Leader-Sequences (rxn27560; gapfilling)
H2O + 1-4-alpha-D-Glucan <=> Maltopentaose (rxn27704; gapfilling)
H2O + N-Substituted-Aminoacyl-tRNA <=> N-Substituted-Amino-Acids + Some-tRNA (rxn27707; gapfilling)
H2O + TAP-GLN <=> NH3 + TAP-GLU (rxn27755; gapfilling)
H2O + TAR-GLN <=> NH3 + TAR-GLU (rxn27756; gapfilling)
H2O + TRG-GLN <=> NH3 + TRG-GLU (rxn27757; gapfilling)
H2O + TSR-GLN <=> NH3 + TSR-GLU (rxn27758; gapfilling)
di-trans,poly-cis-decaprenyl diphosphate + IPP => PPi + 3 H+ + di-trans,poly-cis-undecaprenyl diphosphate (rxn27783; gapfilling)
DSBD-MONOMER + DSBGOXI-MONOMER <=> DSBDOXI-MONOMER + DSBG-MONOMER (rxn27837; gapfilling)
DSBCOX-MONOMER + DSBD-MONOMER <=> DSBC-MONOMER + DSBDOXI-MONOMER (rxn27838; gapfilling)
CoA + ENTF-MONOMER <=> Adenosine 3-5-bisphosphate + ENTF-PANT (rxn27847; gapfilling)
NADPH + O2 + Flavonoids <=> H2O + NADP + 3-Hydroxy-Flavonoids (rxn27857; gapfilling)
CO2 + Menaquinol 8 => Formate + H+ + MK-8 (rxn27862; gapfilling)
2 H+ + 1-4-alpha-D-Glucan <=> 6-alpha-D--1-4-alpha-D-Glucano--Glucan (rxn27910; gapfilling)
H2O + 7-METHYLGUANOSINE-ETCETERA-POLYNUCLEOTID <=> 7-Methylguanosine 5'-phosphate + Polynucleotide-Holder (rxn27975; gapfilling)
4 ATP + 2 Phosphorylases-b <=> 4 ADP + Phosphorylases-a (rxn28079; gapfilling)
bio-5'-AMP + BIOTINLIG-MONOMER <=> MONOMER-48 (rxn28123; gapfilling)
ADP + Phosphate + Glycine + Donor-H2 <=> H2O + ATP + NH3 + Acetate + Acceptor (rxn28124; gapfilling)
S-Adenosyl-L-methionine + General-rRNA-Substrates + rRNAs <=> S-Adenosyl-homocysteine + N6-Methyladenine-containing-rRNAs (rxn28147; gapfilling)
NAD + H+ + Reduced-Rubredoxins <=> NADH + Oxidized-Rubredoxins (rxn28150; gapfilling)
7 H+ + Nitrite + 6 Reduced-ferredoxins => 2 H2O + NH3 + 5 Oxidized-ferredoxins (rxn28197; gapfilling)
H2O + dihomo gamma-linolenoyl-CoA => CoA + H+ + 8,11,14-Icosatrienoate (rxn28222; gapfilling)
campest-5-en-3-one <=> Campest-4-en-3-one (rxn28280; gapfilling)
7,2'-dihydroxy-4'-methoxy-isoflavanol carbocation intermediate 1 => H+ + DMI (rxn28288; gapfilling)
7,2'-dihydroxy-4'-methoxy-isoflavanol-quinonemethide-intermediate-1 => H+ + DMI (rxn28291; gapfilling)
POLY-GLUCOSYLATED-GLYCOGENINS <=> 6-alpha-D--1-4-alpha-D-Glucano--Glucan (rxn28348; gapfilling)
3-HYDROXYACYL-COA <=> H2O + TRANS-D2-ENOYL-COA (rxn28355; gapfilling)
1,6,7-trihydroxy-2-methylanthraquinone => 1,6,7,8-tetrahydroxy-2-methylanthraquinone (rxn28425; gapfilling)
5-hydroxy-1,2,3,4-tetramethoxyanthraquinone => 1,7-dihydroxy-5,6,8-trimethoxyanthraquinone (rxn28431; gapfilling)
1,7-dihydroxy-6-methoxy-2-methylanthraquinone => 1,6,7-trihydroxy-2-methylanthraquinone (rxn28432; gapfilling)
1,7-dihydroxy-6,8-dimethoxy-2-methylanthraquinone => 1,7,8-trihydroxy-6-methoxy-2-methylanthraquinone (rxn28434; gapfilling)
1,7-dihydroxy-6,8-dimethoxy-2-methylanthraquinone => 1,4,7-trihydroxy-6,8-dimethoxy-2methylanthraquinone (rxn28435; gapfilling)
1,4-dihydroxy-6,7,8-trimethoxy-2-methylanthraquinone => 1,4,7-trihydroxy-6,8-dimethoxy-2methylanthraquinone (rxn28436; gapfilling)
1,4-dihydroxy-6,7,8-trimethoxy-2-methylanthraquinone => 1,4,5-trihydroxy-6,7,8-trimethoxy-2-methylanthraquinone (rxn28437; gapfilling)
1,7-dihydroxy-6,8-dimethoxy-2-methylanthraquinone <=> 2,8-dihydroxy-1,3-dimethoxyanthraquinone (rxn28441; gapfilling)
(E)-gamma-Bisabolene => (-)-curcuquinone (rxn28448; gapfilling)
(2S,5R,6R,11S)-11-hydroxy-2-(2-hydroxypropan-2-yl)-5,9-dimethyl-1-oxaspiro[5.5]undec-9-en-8-one => 2 H+ + (2S,5R)-2-(2-hydroxypropan-2-yl)-5,9-dimethyl-1-oxaspiro[5.5]undec-8-ene-7,10-dione (rxn28453; gapfilling)
(E)-gamma-Bisabolene => 2,2,6,9-tetramethyl-3,6-dihydro-2H-1-benzoxocine-3,8-diol (rxn28454; gapfilling)
8-hydroxyfuranocoumarin <=> 5,8-dihydroxypsoralen (rxn28478; gapfilling)
8-methoxyfuranocoumarin => 5-Hydroxyxanthotoxin (rxn28480; gapfilling)
PPi + AMP + IBA-CoA => ATP + CoA + 4 H+ + Indolebutyric acid (rxn28496; gapfilling)
E2P-MONOMER + LIPOYL-ACP <=> ACP + ACEF-LIPOATE (rxn28545; gapfilling)
NAD + Dihydrolipoate <=> NADH + H+ + (R)-Lipoic acid (rxn28546; gapfilling)
E2O-MONOMER + LIPOYL-ACP <=> ACP + SUCB-LIPOATE (rxn28555; gapfilling)
Glycine + EG11149-MONOMER <=> MONOMER0-941 (rxn28563; gapfilling)
H2O + UDP-N-acetylmuramoyl-L-Ala-D-gamma-Glu-6-carboxy-L-Lys-D-Ala <=> L-Alanine + UDP-N-acetylmuramoyl-L-alanyl-D-gamma-glutamyl-meso-2-6-diaminopimelate (rxn28612; gapfilling)
S-Adenosyl-L-methionine + PD04032 <=> MONOMER0-157 (rxn28628; gapfilling)
Na+ + PD00474 <=> MONOMER0-46 (rxn28629; gapfilling)
Dihydro-3-coumaric acid + G6201-MONOMER <=> MONOMER0-1441 (rxn28631; gapfilling)
ATP + PD03831 <=> MONOMER0-160 (rxn28639; gapfilling)
PC00003 + alpha-L-arabinopyranose <=> CPLX-172 (rxn28641; gapfilling)
O-Acetyl-L-serine + PC00040 <=> CPLX0-2781 (rxn28644; gapfilling)
MALK-MONOMER + PD00237 <=> MONOMER0-1761 (rxn28645; gapfilling)
Ni2+ + EG11519-MONOMER <=> MONOMER0-1781 (rxn28647; gapfilling)
MONOMER0-1641 + TORR-CPLX <=> CPLX0-2821 (rxn28651; gapfilling)
Phosphate + EG12121-MONOMER <=> RSSB-P (rxn28653; gapfilling)
Phenylpropanoate + G7331-MONOMER <=> MONOMER0-2081 (rxn28654; gapfilling)
L-Ascorbate 6-phosphate + G7854-MONOMER <=> MONOMER0-2162 (rxn28656; gapfilling)
Formate + PD02936 <=> MONOMER0-183 (rxn28657; gapfilling)
D-Allose + G7821-MONOMER <=> MONOMER0-2482 (rxn28664; gapfilling)
H2O + 1-4-alpha-D-Glucan <=> Maltohexaose (rxn28669; gapfilling)
ATP + EG10443-MONOMER <=> ADP + HIPA-P (rxn28672; gapfilling)
ALLO-THR => Glycine + Acetaldehyde (rxn28676; gapfilling)
Ni2+ + G7137-MONOMER <=> CPLX0-7618 (rxn28688; gapfilling)
Co2+ + G7137-MONOMER <=> CPLX0-7619 (rxn28689; gapfilling)
L-Fuculose1-phosphate + PD00444 <=> CPLX0-7650 (rxn28702; gapfilling)
Phosphate + CPLX0-2861 <=> CPLX0-7657 (rxn28703; gapfilling)
Zn2+ + EG11969-MONOMER <=> CPLX0-7677 (rxn28707; gapfilling)
Zn2+ + CPLX0-7679 <=> CPLX0-7680 (rxn28708; gapfilling)
Mn2+ + G6420-MONOMER <=> CPLX0-7701 (rxn28713; gapfilling)
Antimonite + EG12235-MONOMER <=> CPLX0-7739 (rxn28723; gapfilling)
2,4-Dinitrophenol + EG10603-MONOMER <=> CPLX0-7742 (rxn28724; gapfilling)
CCCP + EG10603-MONOMER <=> CPLX0-7743 (rxn28725; gapfilling)
4-5-dihydroxy-2-3-pentanedione + G6799-MONOMER <=> CPLX0-7749 (rxn28727; gapfilling)
CPLX0-7800 <=> YgjD degradation products (rxn28732; gapfilling)
MONOMER0-4170 <=> CHEY-MONOMER (rxn28745; gapfilling)
ethidium + EG12116-MONOMER <=> CPLX0-8055 (rxn28750; gapfilling)
EII + PD01896 <=> CPLX0-8059 (rxn28754; gapfilling)
Glycine + PD00339 <=> CPLX0-8060 (rxn28755; gapfilling)
Zn2+ + EG11320-MONOMER <=> CPLX0-8061 (rxn28756; gapfilling)
PD02233 + RCSB-MONOMER <=> PC00084 (rxn28765; gapfilling)
Ni2+ + G7594-MONOMER <=> CPLX0-8069 (rxn28781; gapfilling)
hypochlorite + CPLX0-7970 <=> CPLX0-8075 (rxn28791; gapfilling)
Molybdate + CPLX0-2541 <=> CPLX0-6 (rxn28792; gapfilling)
Lycopene => 7997-TETRA-CIS-LYCOPENE (rxn28810; gapfilling)
S-Adenosyl-L-methionine + 4',5,6,7-tetrahydroxyisoflavone => S-Adenosyl-homocysteine + H+ + 7-methoxy, 4',5,6,7-tetrahydroxyisoflavone (rxn28815; gapfilling)
S-Adenosyl-L-methionine + 4',5,6,7-tetrahydroxyisoflavone => S-Adenosyl-homocysteine + H+ + 6-methoxy, 4',5,6,7-tetrahydroxyisoflavone (rxn28817; gapfilling)
NADPH + O2 + H+ + 6-hydroxyflavone => H2O + NADP + 4',2,6,7-tetrahydroxyisoflavone (rxn28820; gapfilling)
14-Demethyllanosterol <=> 4-methylzymosterol (rxn28839; gapfilling)
ent-cassa-12,15-diene <=> ent-cassa-12,15-diene-3alpha-ol (rxn28863; gapfilling)
1-butanone, 4-(methylamino)-1-(3-pyridinyl)- <=> 3-succinoylpyridine (rxn28878; gapfilling)
NADH + H+ + Presqualene diphosphate => NAD + PPi + Supraene (rxn28880; gapfilling)
H2O + NAD-P-OR-NOP + l-delta1-pyrroline_5-carboxylate <=> L-Glutamate + H+ + NADH-P-OR-NOP (rxn28900; gapfilling)
S-Adenosyl-homocysteine + H+ + 2-methoxy-6-(all-trans-nonaprenyl)phenol => S-Adenosyl-L-methionine + 2-nonaprenyl-6-hydroxyphenol (rxn28906; gapfilling)
GSH <=> Cys-Gly + 5-Oxoproline (rxn28948; gapfilling)
H2O + Lysophosphatidates <=> Phosphate + Monoacylglycerols (rxn28963; gapfilling)
8-methoxypsoralen <=> 5-hydroxy-8-methoxypsoralen (rxn28964; gapfilling)
ATP + THIS-MONOMER <=> PPi + THIS-COAMP-MONOMER (rxn29007; gapfilling)
O2 + 4 Sulfhydryls <=> 2 H2O + 2 R'C(R)S-S(R)CR' (rxn29009; gapfilling)
TRANS-D2-DECENOYL-ACP <=> CIS-DELTA3-DECENOYL-ACP (rxn29017; gapfilling)
ATP <=> PPi + tRNAs-with-CCA (rxn29928; gapfilling)
URIDYLYL-PII <=> UMP + [Protein-PII] (rxn29944; gapfilling)
ADP-D-glycero-D-manno-heptose => ADP-L-glycero-D-manno-heptose (rxn29988; gapfilling)
H2O + ATP + H+ => NH3 + ITP (rxn29995; gapfilling)
H2O + H+ + Deoxyadenosine => NH3 + Deoxyinosine (rxn30004; gapfilling)
H2O + H+ + 2,3-Diaminopropionate => 2 NH3 + Pyruvate (rxn30005; gapfilling)
H2O + D-Glycero-D-manno-heptose 1,7-bisphosphate => Phosphate + 2 H+ + D-glycero-alpha-D-manno-Heptose 1-phosphate (rxn30028; gapfilling)
H2O + 4 Porphobilinogen => 4 NH3 + Hydroxymethylbilane (rxn30032; gapfilling)
Pyruvate + 2,3-Dihydro-2,3-dihydroxybenzoate => H2O + Isochorismate (rxn30034; gapfilling)
ATP + NH3 + Deamido-NAD => NAD + PPi + AMP + H+ (rxn30039; gapfilling)
ADP + D-Tagatose 1,6-biphosphate => ATP + H+ + D-Tagatose 6-phosphate (rxn30050; gapfilling)
Phosphate + 4-(1-D-Ribitylamino)-5-aminouracil => H2O + 5-Amino-6--5-phosphoribitylaminouracil (rxn30054; gapfilling)
2 H2O + 2 H+ + N2-Succinyl-L-arginine => CO2 + 2 NH3 + N2-Succinyl-L-ornithine (rxn30059; gapfilling)
H+ + UMP + 2,3-Bis(3-hydroxytetradecanoyl)-beta-D-glucosaminyl 1-phosphate => H2O + UDP-2,3-bis(3-hydroxytetradecanoyl)glucosamine (rxn30070; gapfilling)
H2O => Glycerol-3-phosphate + Choline (rxn30131; gapfilling)
H2O + Phosphatidylinositol-4,5-bisphosphate <=> Ins(1,4,5)P3 + 12dgr_BS (rxn30185; gapfilling)
NADPH + O2 + H+ <=> H2O + NADP + Ceramide II (rxn30195; gapfilling)
NADPH + trdox => NADP + H+ + thioredoxin-dithiol (rxn30203; gapfilling)
H2O + CMP => Cytidine + alpha-D-Ribose 5-phosphate (rxn30205; gapfilling)
H2O + L-ala-L-asp => L-Alanine + L-Aspartate (rxn30237; gapfilling)
H2O + L-ala-gly => Glycine + L-Alanine (rxn30238; gapfilling)
H2O + L-ala-L-his => L-Alanine + L-Histidine (rxn30239; gapfilling)
H2O + L-ala-L-leu => L-Alanine + L-Leucine (rxn30240; gapfilling)
H2O + L-ala-L-gln => L-Alanine + L-Glutamine (rxn30241; gapfilling)
H2O + L-ala-L-thr => L-Alanine + L-Threonine (rxn30242; gapfilling)
H2O + gly-L-gly => L-Glutamate + Glycine (rxn30243; gapfilling)
H2O + gly-L-met => Glycine + L-Methionine (rxn30244; gapfilling)
H2O + gly-L-asn => Glycine + L-Asparagine (rxn30245; gapfilling)
H2O + gly-L-gln => Glycine + L-Glutamine (rxn30246; gapfilling)
H2O + L-met-L-ala => L-Alanine + L-Methionine (rxn30247; gapfilling)
(nothing) => 5'-deoxyribose (rxn30283; gapfilling)
(nothing) => Aminoacetaldehyde (rxn30284; gapfilling)
4-hydroxy-5-methyl-3-2H-furanone <=> (nothing) (rxn30285; gapfilling)
(nothing) => Oxamate (rxn30286; gapfilling)
H2O + Acetamide => NH3 + Acetate (rxn30303; gapfilling)
ATP + NH3 + Undecaprenyl-diphospho-N-acetylmuramoyl-(N-acetylglucosamine)-L-alanyl-gamma-D-glutamyl-L-lysyl-D-alanyl-D-alanine => ADP + Phosphate + H+ + Undecaprenyl-diphospho-N-acetylmuramoyl-(N-acetylglucosamine)-L-alanyl-D-isoglutaminyl-L-lysyl-D-alanyl-D-alanine (rxn30313; gapfilling)
H2O + NAD + Glycine <=> NADH + NH3 + Glyoxalate + H+ (rxn30314; gapfilling)
(R)-2-Methyl-3-oxopropanoyl-CoA => H+ + Succinyl-CoA (rxn30316; gapfilling)
H2O + O-Succinyl-L-homoserine => NH3 + Succinate + H+ + 2-Oxobutyrate (rxn30320; gapfilling)
H2O + H+ + 2-Phenylacetamide <=> NH3 + PACT (rxn30348; gapfilling)
H2O + Indole-3-acetamide => NH3 + Indoleacetate (rxn30349; gapfilling)
H2O + AMP + H+ => NH3 + IMP (rxn30350; gapfilling)
H2O + tetracosanoyl-CoA  (n-C24:0CoA) => CoA + H+ + tetracosanoate (rxn30427; gapfilling)
ala-L-glu-L <=> ala-L-glu-D (rxn30454; gapfilling)
NADH + H+ + CDP-4-dehydro-3,6-dideoxy-D-glucose <=> NAD + CDP-abequose (rxn30463; gapfilling)
H2O + chitobiose-6-phosphate => N-Acetyl-D-glucosamine + N-Acetyl-D-glucosamine 6-phosphate (rxn30466; gapfilling)
O2 + 4 H+ + 4 Copper +1 <=> 2 H2O + 4 Cu2+ (rxn30472; gapfilling)
H2O + L-Ala-?-D-Glu-diaminopimelate => meso-2,6-Diaminopimelate + ala-L-glu-D (rxn30494; gapfilling)
H2O + ACP <=> 2 H+ + Phosphopantetheine + apoprotein [acyl carrier protein] (rxn30542; gapfilling)
ATP + Undecaprenol => ADP + H+ + di-trans,poly-cis-Undecaprenyl phosphate (rxn30545; gapfilling)
H2O + NAD + L-Valine <=> NADH + NH3 + H+ + 3-Methyl-2-oxobutanoate (rxn30554; gapfilling)
NAD + BETA-HYDROXY-4BETA-METHYL-5ALPHA-CHOLEST => NADH + CO2 + 4alpha-Methyl-5alpha-cholest-7-en-3-one (rxn30555; gapfilling)
NADP + BETA-HYDROXY-4BETA-METHYL-5ALPHA-CHOLEST => NADPH + CO2 + 4alpha-Methyl-5alpha-cholest-7-en-3-one (rxn30556; gapfilling)
NADPH + O2 + N,N-Dimethylaniline <=> NADP + N,N-Dimethylaniline N-oxide (rxn30560; gapfilling)
NAD + Saccharopine => NADH + 2-Oxoglutarate + L-Lysine (rxn30566; gapfilling)
NADP + Saccharopine => NADPH + 2-Oxoglutarate + L-Lysine (rxn30567; gapfilling)
NAD + Saccharopine => NADH + L-Glutamate + Allysine (rxn30568; gapfilling)
H2O + O2 + Prenyl-L-cysteine => H2O2 + L-Cysteine + 3-Methylbut-2-enal (rxn30569; gapfilling)
H2O + D-Fructose 2,6-bisphosphate => Phosphate + beta-D-Fructose 6-phosphate (rxn30582; gapfilling)
H2O + 1-Aminocyclopropane-1-carboxylate => NH3 + 2-Oxobutyrate (rxn30589; gapfilling)
NADPH + H+ + ALCTT <=> NADP + DIOH-ISOVALERATE (rxn30594; gapfilling)
H2O + H+ + Deoxyadenosine => NH3 + Deoxyinosine (rxn30597; gapfilling)
H2O + S-Adenosyl-homocysteine => Homocysteine + Adenosine (rxn30600; gapfilling)
H2O + AMP + H+ => NH3 + IMP (rxn30610; gapfilling)
H2O + AMP => Phosphate + Adenosine (rxn30611; gapfilling)
ATP => 2 Phosphate + AMP (rxn30614; gapfilling)
CO2 => H2CO3 (rxn30625; gapfilling)
H2O + dTDP-4-oxo-6-deoxy-D-glucose => dTDPglucose (rxn30661; gapfilling)
H2O + Formamide => NH3 + Formate (rxn30669; gapfilling)
Fumarylacetoacetate => Fumarate + Acetoacetate (rxn30672; gapfilling)
H2O + 2-Phosphoglycolate => Phosphate + Glycolate (rxn30689; gapfilling)
NAD + L-Histidinal => NADH + L-Histidine (rxn30696; gapfilling)
H2O + H+ + L-histidinol-phosphate => Phosphate + L-Histidinol (rxn30698; gapfilling)
Phosphoribosyl-ATP => PPi + Phosphoribosyl-AMP (rxn30699; gapfilling)
H2O + imidazole acetol-phosphate => D-erythro-imidazol-glycerol-phosphate (rxn30708; gapfilling)
UDP-2,3-bis(3-hydroxytetradecanoyl)glucosamine => UMP + Lipid X (rxn30726; gapfilling)
H2O + 5-10-Methenyltetrahydrofolate => H+ + 10-Formyltetrahydrofolate (rxn30730; gapfilling)
H2O + NADP => NAD + Phosphate (rxn30737; gapfilling)
H2O + 4 Porphobilinogen => 4 NH3 + Hydroxymethylbilane (rxn30743; gapfilling)
Porphobilinogen => 2 5-Aminolevulinate (rxn30749; gapfilling)
H2O + Vinyl cyanide => Acrylamide (rxn30759; gapfilling)
H2O + Acrylamide => NH3 + Acrylate (rxn30760; gapfilling)
H2O + 3-cyanopyridine => E-pyridine-3-aldoxime (rxn30761; gapfilling)
H2O + 5-Amino-6--5-phosphoribitylaminouracil => Phosphate + 4--1-D-Ribitylamino-5-aminouracil (rxn30766; gapfilling)
NAD + Ferulaldehyde => NADH + Ferulate (rxn30781; gapfilling)
NADP + Ferulaldehyde => NADPH + Ferulate (rxn30782; gapfilling)
H2O + O2 + Tryptamine => NH3 + H2O2 + Indoleacetaldehyde (rxn30785; gapfilling)
NADPH + O2 + Tryptamine => H2O + NADP + N-Hydroxyl-tryptamine (rxn30789; gapfilling)
2 NADPH + delta8,14 -Sterol => 2 NADP + 4alpha-Methylfecosterol (rxn30821; gapfilling)
NADPH + O2 + 5alpha-Campestan-3-one => NADP + 22alpha-Hydroxy-5alpha-campestan-3-one (rxn30824; gapfilling)
Isopentenyl-ATP => Phosphate + Isopentenyl-ADP (rxn30831; gapfilling)
NADPH + O2 + Mg-Protoporphyrin IX 13-monomethyl ester => NADP + 13(1)-Hydroxy-Mg-protoporphyrin IX 13-monomethyl ester (rxn30853; gapfilling)
5-10-Methenyltetrahydrofolate => 5-Formyltetrahydrofolate (rxn30866; gapfilling)
H2O + O2 + Spermine => H2O2 + 1,3-Propanediamine + 1-(3-aminopropyl)-4-aminobutanal (rxn30872; gapfilling)
H2O + Inositol 1,2,3,5,6-pentakisphosphate => Phosphate + 1D-myo-inositol (1,2,5,6) tetrakisphosphate (rxn30887; gapfilling)
H2O + Inositol 1,2,3,5,6-pentakisphosphate => Phosphate + 1D-myo-inositol (1,2,3,6) tetrakisphosphate (rxn30892; gapfilling)
H2O + Inositol 1,2,3,5,6-pentakisphosphate => Phosphate + 1D-myo-inositol (1,2,3,4) tetrakisphosphate (rxn30899; gapfilling)
NADPH + O2 + Kaurenal => H2O + NADP + Kaurenic acid (rxn30904; gapfilling)
H2O + NADPH => NADH + Phosphate (rxn30922; gapfilling)
O2 + 6-Deoxocathasterone => 6-Deoxoteasterone (rxn30926; gapfilling)
NADPH + O2 + cholestanol => NADP + (22alpha)-hydroxy-cholestanol (rxn30934; gapfilling)
O2 + 1-Naphthaldehyde => H2O2 + 1-Naphthoic acid (rxn30944; gapfilling)
S-Adenosyl-L-methionine + CPD-520 => S-Adenosyl-homocysteine + Isorhamnetin (rxn30948; gapfilling)
2 3-(2-propenoic acid)-o-benzoquinone => O2 + 2 (2Z)-3-(3,4-dihydroxyphenyl)prop-2-enoic acid (rxn30952; gapfilling)
H2O + 3-(2-propenoic acid)-o-benzoquinone => 3-(2-propenoic acid)-4,6-hydroxy cyclohexa-2,5-dienone (rxn30953; gapfilling)
CPD-842 + Reduced-cofactors <=> Cl- + trichloromethyl radical + Cofactors (rxn30961; gapfilling)
H2O + HYXN => 3 H+ + 6,8-dihydroxypurine (rxn30968; gapfilling)
6,8-dihydroxypurine => Urate (rxn30969; gapfilling)
H2O + 8-hydroxypurine => 2 H+ + 6,8-dihydroxypurine (rxn30971; gapfilling)
H2O + 2(alpha-D-Mannosyl-6-phosphate)-D-glycerate => Glycerate + D-mannose-6-phosphate (rxn30985; gapfilling)
NADPH + CPD1A0-6100 => NADP + H+ + CPD1A0-6102 (rxn30996; gapfilling)
H2O + 12,13(S)-EOT => 13(S)-HPOT (rxn31004; gapfilling)
NADPH + O2 + Lanosterol => NADP + 4,4-dimethyl-14alpha-hydroxymethyl-5alpha-cholesta-8,24-dien-3beta-ol (rxn31031; gapfilling)
NADH + O2 + 14-Demethyllanosterol => NAD + 4alpha-hydroxymethyl-4beta-methyl-5alpha-cholesta-8,24-dien-3beta-ol (rxn31034; gapfilling)
NADPH + O2 + 14-Demethyllanosterol => NADP + 4alpha-hydroxymethyl-4beta-methyl-5alpha-cholesta-8,24-dien-3beta-ol (rxn31035; gapfilling)
GDP-L-galactose => GMP + L-Galactose 1-phosphate (rxn31052; gapfilling)
H2O + GSH => L-Glutamate + Cys-Gly (rxn31054; gapfilling)
NAD + N-Succinyl-L-glutamate 5-semialdehyde => NADH + N-Succinyl-L-glutamate (rxn31080; gapfilling)
H2O + O-Phospho-L-homoserine => Phosphate + L-Threonine (rxn31088; gapfilling)
H2O + UDP-4-oxo-6-deoxy-D-glucose => UDP-glucose (rxn31097; gapfilling)
H2O + UDP-3-O-(beta-hydroxymyristoyl)-N-acetylglucosamine => Acetate + UDP-3-O-(beta-hydroxymyristoyl)-D-glucosamine (rxn31098; gapfilling)
2 NAD + UDP-glucose => 2 NADH + UDPglucuronate (rxn31099; gapfilling)
H2O + CPD-598 => NH3 + Ureidoglycolate (rxn31105; gapfilling)
L-Alanyl-tRNA <=> tRNA(Ala) + L-Alanine_biomass (rxn31114; gapfilling)
Asp-tRNA(Asn) <=> tRNA(Asn) + L-Aspartate_biomass (rxn31115; gapfilling)
Glycyl-tRNA(Gly) <=> tRNA(Gly) + Glycine_biomass (rxn31116; gapfilling)
L-Seryl-tRNA(Ser) <=> tRNA(Ser) + L-Serine_biomass (rxn31117; gapfilling)
L-Threonyl-tRNA(Thr) <=> tRNA(Thr) + L-Threonine_biomass (rxn31118; gapfilling)
L-Methionyl-tRNA <=> tRNA(Met) + L-Methionine_biomass (rxn31119; gapfilling)
L-Cysteinyl-tRNA(Cys) <=> tRNA(Cys) + L-Cysteine_biomass (rxn31120; gapfilling)
L-Valyl-tRNA(Val) <=> tRNA(Val) + L-Valine_biomass (rxn31121; gapfilling)
L-Leucyl-tRNA <=> tRNA(Leu) + L-Leucine_biomass (rxn31122; gapfilling)
L-Isoleucyl-tRNA(Ile) <=> tRNA(Ile) + L-Isoleucine_biomass (rxn31123; gapfilling)
L-Arginyl-tRNA <=> tRNA(Arg) + L-Arginine_biomass (rxn31125; gapfilling)
L-Prolyl-tRNA(Pro) <=> tRNA(Pro) + L-Proline_biomass (rxn31126; gapfilling)
L-Lysyl-tRNA <=> tRNA(Lys) + L-Lysine_biomass (rxn31127; gapfilling)
L-Histidyl-tRNA(His) <=> tRNA(His) + L-Histidine_biomass (rxn31128; gapfilling)
L-Phenylalanyl-tRNA(Phe) <=> tRNA(Phe) + L-Phenylalanine_biomass (rxn31129; gapfilling)
L-Tyrosyl-tRNA(Tyr) <=> tRNA(Tyr) + L-Tyrosine_biomass (rxn31130; gapfilling)
L-Tryptophanyl-tRNA(Trp) <=> tRNA(Trp) + L-Tryptophan_biomass (rxn31131; gapfilling)
Asn-tRNA(Asn) <=> tRNA(Asn) + L-Asparagine_biomass (rxn31132; gapfilling)
Sinapyl alcohol_biomass => Sinapyl alcohol (rxn31135; gapfilling)
PPi + ATP_biomass => ATP (rxn31142; gapfilling)
Folate_biomass => Folate (rxn31146; gapfilling)
CoA_biomass => CoA (rxn31153; gapfilling)
H2O => 4-(4-Deoxy-beta-D-gluc-4-enuronosyl)-D-galacturonate (rxn31233; gapfilling)
H2O => 4-(4-Deoxy-alpha-D-gluc-4-enuronosyl)-D-galacturonate (rxn31234; gapfilling)
H+ + THF-L-glutamate <=> Tetrahydrofolate + Poly-gamma-D-glutamate (rxn31251; gapfilling)
Dolichyl phosphate + G00007 => Dolichyl phosphate D-mannose + G10597 (rxn31305; gapfilling)
H2O + 2.4 ATP + NAD => NADH + 0.5 O2 + 2.4 ADP + 2.4 Phosphate + H+ (rxn31330; gapfilling)
H2O + G13032 => Galactose + G06780 (rxn31348; gapfilling)
H2O + G13038 => N-Acetyl-D-glucosamine + G13039 (rxn31351; gapfilling)
H2O + Melibiose => D-Glucose + Galactose (rxn31367; gapfilling)
NADP + Prostaglandin F2alpha => NADPH + H+ + Dinoprostone (rxn31369; gapfilling)
NADH + H+ + gamma-butyrobetaine => H2O + NAD + 4-Trimethylammoniobutanal (rxn31371; gapfilling)
UDP-glucose + Cyanidin <=> UDP + Cyanidin 3-O-glucoside (rxn31375; gapfilling)
H2O + NAD + UDP-glucose => NADH + 4 H+ + UDPglucuronate (rxn31394; gapfilling)
2 NADP + 9 CoA + 2 Mevalonic acid => 2 NADPH + 27 H+ + 9 HMG-CoA (rxn31425; gapfilling)
9 ATP + 2 Mevalonic acid => 9 ADP + 11 H+ + 9 5-phosphomevalonate (rxn31430; gapfilling)
3 Tetrahydrofolate + Poly-L-glutamate => 2 H+ + 3 THF-L-glutamate (rxn31447; gapfilling)
5-Amino-4-imidazole carboxylate <=> CO + Aminoimidazole (rxn31449; gapfilling)
Biocytin + Peptide => 3 H2O + Holo-[carboxylase] (rxn31455; gapfilling)
7 H+ + 6 5-Hydroxyindoleacetate <=> 5 5-Hydroxyindoleacetylglycine (rxn31457; gapfilling)
O2 + 2 H+ + Fluorene => H2O + 9-Fluorenol (rxn31474; gapfilling)
2 NADPH + 3 O2 + 2 Lanosterol => 2 H2O + 2 NADP + 2 Formate + 4 H+ + 2 4,4-Dimethyl-5alpha-cholesta-8,14,24-trien-3beta-ol (rxn31477; gapfilling)
H2O + Globotriaosylceramide <=> alpha-D-Galactose + LacCer (rxn31483; gapfilling)
H2O + (Glc)3(GlcNAc)2(Man)9(Asn)1 <=> alpha-D-Glucose + (Glc)2(GlcNAc)2(Man)9(Asn)1 (rxn31490; gapfilling)
H2O + O2 + Prenyl-L-cysteine => H2O2 + L-Cysteine + 3-Methylbut-2-enal (rxn31518; gapfilling)
3 O2 + 2 1,2-dihydroxy-3-keto-5-methylthiopentene <=> 4 Formate + 2 H+ + 3 CO + 2 3-Methylthiopropionate (rxn31519; gapfilling)
2 NADPH + 3 O2 + 2 14-Demethyllanosterol => 2 H2O + 2 NADP + 4 H+ + 2 4alpha-Methylzymosterol-4-carboxylate (rxn31522; gapfilling)
O2 + 2 H+ + Anthracene => Anthracene-9,10-dihydrodiol (rxn31524; gapfilling)
NADPH + O2 + 4 H+ + Bromoxynil <=> H2O + NADP + HCN + 2,6-Dibromohydroquinone (rxn31530; gapfilling)
25 H+ + 14 1,4-Dihydroxy-6-naphthoate => 12 Cyclic de-hypoxanthine futalosine (rxn31546; gapfilling)
H2O + (GlcNAc)1(Man)2 <=> D-Mannose + (GlcNAc)1(Man)1 (rxn31549; gapfilling)
Glycerol + Oleate => 3 H2O + Glycerol trioleate (rxn31590; gapfilling)
L-Seryl-tRNA(Ser) <=> tRNA(Ser) + C00065_biomass (rxn31609; gapfilling)
L-Threonyl-tRNA(Thr) <=> tRNA(Thr) + C00188_biomass (rxn31610; gapfilling)
L-Methionyl-tRNA <=> tRNA(Met) + C00073_biomass (rxn31611; gapfilling)
L-Cysteinyl-tRNA(Cys) <=> tRNA(Cys) + C00097_biomass (rxn31612; gapfilling)
L-Valyl-tRNA(Val) <=> tRNA(Val) + C00183_biomass (rxn31613; gapfilling)
L-Leucyl-tRNA <=> tRNA(Leu) + C00123_biomass (rxn31614; gapfilling)
L-Isoleucyl-tRNA(Ile) <=> tRNA(Ile) + C00407_biomass (rxn31615; gapfilling)
L-Arginyl-tRNA <=> tRNA(Arg) + C00062_biomass (rxn31617; gapfilling)
L-Prolyl-tRNA(Pro) <=> tRNA(Pro) + C00148_biomass (rxn31618; gapfilling)
L-Lysyl-tRNA <=> tRNA(Lys) + C00047_biomass (rxn31620; gapfilling)
L-Histidyl-tRNA(His) <=> tRNA(His) + C00135_biomass (rxn31621; gapfilling)
L-Phenylalanyl-tRNA(Phe) <=> tRNA(Phe) + C00079_biomass (rxn31622; gapfilling)
L-Tyrosyl-tRNA(Tyr) <=> tRNA(Tyr) + C00082_biomass (rxn31623; gapfilling)
L-Tryptophanyl-tRNA(Trp) <=> tRNA(Trp) + C00078_biomass (rxn31624; gapfilling)
Asn-tRNA(Asn) <=> tRNA(Asn) + C00152_biomass (rxn31625; gapfilling)
C02325_biomass => Sinapyl alcohol (rxn31628; gapfilling)
PPi + C00002_biomass => ATP (rxn31636; gapfilling)
Glu-tRNA(Gln) <=> tRNA(Gln) + C00025_biomass (rxn31642; gapfilling)
L-Alanyl-tRNA <=> tRNA(Ala) + C00041_biomass (rxn31643; gapfilling)
Asp-tRNA(Asn) <=> tRNA(Asn) + C00049_biomass (rxn31644; gapfilling)
Glycyl-tRNA(Gly) <=> tRNA(Gly) + C00037_biomass (rxn31645; gapfilling)
NADP + OPC-8:0 => NADPH + ADP + 12-OPDA (rxn31673; gapfilling)
GSH + RX <=> R-S-Glutathione + C01318 (rxn31674; gapfilling)
H2O + Leukotriene C4 <=> LTD4 + DL-Glutamate (rxn31675; gapfilling)
H2O + N-Substituted aminoacyl-tRNA => ADP + tRNA + N-Substituted amino acid (rxn31678; gapfilling)
Tetrahydrofolate + C05930 => THF-L-glutamate (rxn31679; gapfilling)
NAD + 3alpha,7alpha,24-Trihydroxy-5beta-cholestanoyl-CoA => NADH + ADP + 3alpha,7alpha-Dihydroxy-5beta-24-oxocholestanoyl-CoA (rxn31684; gapfilling)
H2O + R-S-Cysteinylglycine => Glycine + R-S-Alanine (rxn31689; gapfilling)
H2O + NADP + 2-Hexaprenyl-3-methyl-5-hydroxy-6-methoxy-1,4-benzoquinone => NADPH + O2 + ADP + 2-Hexaprenyl-3-methyl-6-methoxy-1,4-benzoquinone (rxn31690; gapfilling)
CO2 + 2-Octaprenylphenol => ADP + 3-Octaprenyl-4-hydroxybenzoate (rxn31691; gapfilling)
NAD + 2,5-Dichloro-2,5-cyclohexadiene-1,4-diol => NADH + ADP + 2,5-Dichlorohydroquinone (rxn31698; gapfilling)
NAD + CoA + Ethylene oxide => NADH + ADP + Acetyl-CoA (rxn31700; gapfilling)
NAD + 3,6-Dichloro-cis-1,2-dihydroxycyclohexa-3,5-diene => NADH + ADP + 3,6-Dichlorocatechol (rxn31701; gapfilling)
ATP + CoA + Benzoyl acetate => ADP + PPi + AMP + Benzoyl acetyl-CoA (rxn31703; gapfilling)
H2O + NAD + 2-Hydroxyphenylacetate => NADH + O2 + ADP + Phenylacetic acid (rxn31704; gapfilling)
H2O + cis-2-Chlorodienelactone => ADP + 2-Chloromaleylacetate (rxn31706; gapfilling)
PPi + 4--cytidine5-diphospho-2-C-methyl-D-erythritol => ADP + CTP + 2-C-methyl-D-erythritol4-phosphate (rxn31708; gapfilling)
NADP + 14-Demethyllanosterol => NADPH + ADP + 4,4-Dimethyl-5alpha-cholesta-8,14,24-trien-3beta-ol (rxn31709; gapfilling)
H2O + NAD + 1-Naphthalenemethanol => NADH + O2 + ADP + 1-Methylnaphthalene (rxn31718; gapfilling)
H2O + NAD + (2-Naphthyl)methanol => NADH + O2 + ADP + 2-Methylnaphthalene (rxn31719; gapfilling)
ATP + CoA + Adipate => ADP + PPi + AMP + Adipyl-CoA (rxn31721; gapfilling)
NADP + S-(Hydroxymethyl)glutathione => NADPH + ADP + S-Formylglutathione (rxn31723; gapfilling)
6-Fluorocyclohexadiene-cis,cis-1,2-diol-1-carboxylate <=> ADP + 3-Fluorocatechol (rxn31728; gapfilling)
C00504_biomass => Folate (rxn31737; gapfilling)
C00010_biomass => CoA (rxn31744; gapfilling)
H2O + Coumestrol => 2 H+ + 3-(2,4-dihydroxyphenyl)-4,7-dihydroxycoumarin (rxn31871; gapfilling)